N-acetyl-alpha-D-glucosaminide (Homo sapiens): relations recorded in HumanCyc
These relations were computed from reaction records, so a cited paper may support only one of the underlying steps.

N-acetyl-alpha-D-glucosaminide is used to produce N-acetyl-D-glucosamine.